Lipid IV(A) biosynthesis in Aquifex aeolicus (strain VF5)

Class: Glycolipid biosynthesis

Sub-pathway: lipid IV(A) from (3R)-3-hydroxytetradecanoyl-[acyl-carrier-protein] and UDP-N-acetyl-alpha-D-glucosamine
Step 1 of 6: Acyl-[acyl-carrier-protein]--UDP-N-acetylglucosamine O-acyltransferase, gene lpxA (aq_604), UniProt O66862, EC 2.3.1.129
  a (3R)-hydroxyacyl-[ACP] + UDP-N-acetyl-alpha-D-glucosamine = a UDP-3-O-[(3R)-3-hydroxyacyl]-N-acetyl-alpha-D-glucosamine + holo-[ACP] [RHEA:67812]
  Location: Cytoplasm
  Evidence for the pathway: by sequence model
Step 2 of 6: UDP-3-O-acyl-N-acetylglucosamine deacetylase, gene lpxC (aq_1772), UniProt O67648, EC 3.5.1.108
  a UDP-3-O-[(3R)-3-hydroxyacyl]-N-acetyl-alpha-D-glucosamine + H2O = a UDP-3-O-[(3R)-3-hydroxyacyl]-alpha-D-glucosamine + acetate [RHEA:67816] PMID:11148046, PMID:15705580
  Cofactors: Zn(2+)
  Evidence for the pathway: by sequence model
Step 6 of 6: Tetraacyldisaccharide 4'-kinase, gene lpxK (aq_1656), UniProt O67572, EC 2.7.1.130
  a lipid A disaccharide + ATP = a lipid IVA + ADP + H(+) [RHEA:67840]
  Evidence for the pathway: by sequence model
